SynGO synapse annotation of Necab2
GO-CAM causal activity model. Organism: Rattus norvegicus.
Rationale: "we here shown that NECAB2 immunoreactivity was distributed in the cytoplasm of striatal neurons, and never labeled the nucleus of the cell (Fig. 6A), as previously demonstrated by light microscopy (Figs. 5B and C). Immunoreactivity for NECAB2 was also found both at postsynaptic sites, filling dendritic shafts and spines (Figs. 6B and C), and at presynaptic sites, filling axon terminals (Fig. 6D). Using the pre-embedding immunogold method, immunoparticles labeling NECAB2 were observed in the cytoplasm, dendritic shafts and spines of striatal neurons, either associated to the endoplasmic reticulum and/or intracellular vesicles, but also showing a cytosolic pattern with no apparent association with those organelles (Figs. 6E, F and G). Furthermore, immunoparticles were found associated to the extrasynaptic plasma membrane of dendritic spines and shafts, as well as to axon terminals at presynaptic sites (Figs. 6H, I and J). This precise distribution of NECAB2 in striatal neurons resembles that described for adenosine A2A receptor (Ciruela et al., 2006)." PMID:16481441. Experimental description: "Neuronal striatal primary cultures were obtained as described previously (Chan et al., 2001, Ciruela et al., 2001) and plated at a density of 5 × 104 cells/cm2. Membrane suspensions from rat striatum or from transfected HEK cells were obtained as described previously (Burgueño et al., 2003a, Burgueño et al., 2003b)." "A rabbit anti-NECAB polyclonal antibody was raised by immunization of rabbits with GST-NECAB2(77-386) fusion protein following affinity purification of the antibody, as described for the generation of the rabbit anti-CTA2AR polyclonal antibody (Ciruela et al., 2004). "

Annotated activities:
1. activity of Necab2 [PMID 17689978]
   occurs in: postsynapse (part of striatum) [PMID 17689978]

Gene products: Necab2